Curated chemical-gene interactions, Comparative Toxicogenomics Database
Organism: Mus musculus

Effects on cell and tissue processes:
- [procymidone affects bile acid metabolic process] which results in decreased abundance of the compound, in Serum (PMID 36764477)
- [Methamphetamine results in decreased regulation of bile acid metabolic process] which results in decreased abundance of the compound, in Cecum (PMID 35688268)
- obeticholic acid inhibits the reaction [[Methamphetamine results in decreased regulation of bile acid metabolic process] which results in decreased abundance of the compound], in Cecum (PMID 35688268)
- [obeticholic acid results in decreased regulation of bile acid metabolic process] which results in increased abundance of the compound, in Cecum (PMID 35688268)

Compound: 23-nordeoxycholic acid (MeSH C033582)
